iRhto1108C (BioModels MODEL2408140001): Penicillin and cephalosporin biosynthesis
Organism: an unnamed organism
2 reactions and 4 genes.
The model assigns no subsystems; reactions are grouped by the KEGG pathway of their KEGG reaction, so a group may be only a fragment of its pathway.

reaction | equation | compartment | EC | gene rule | PMID
CPLSPNEST_e: cephalosporin-C esterase | cephalosporin C + H2O -> acetate + deacetylcephalosporin C + H+ | extracellular | 3.1.1.41 | rt3377 | -
CEPHSCOX_x: cephalosporin C oxidase | cephalosporin C + H2O + oxygen -> (7R)-7-(5-carboxy-5-oxopentanoyl) aminocephalosporinate + hydrogen peroxide + ammonium | peroxisome | 1.4.3.3 | rt3508 or rt7081 or rt7626 | -

Genes: rt3377, rt3508, rt7081, rt7626